Pathway figure: Major signaling pathways involved in regulation of renin
Paper: Classical Renin-Angiotensin System in Kidney Physiology. Matthew A. Sparks, et al. Compr Physiol. ;4(3):1201-1228. PMC4137912, F4

Caption: Overview of the major signaling pathways involved in regulation of renin. Figure is reproduced, with permission, from Schnermann and Briggs, 2012; Kidney Int 81, 529-538. Details about the effects of each pathway (stimulatory or inhibitory) are described in the text. A1AR, A1 adenosine receptor subtype; cAMP, cyclic adenosine monophosphate; cGMP, cyclic guanosine monophosphate; eNOS, endothelial nitric oxide synthase; nNOS, neuronal nitric oxide synthase; NO, nitric acid; PACAP, pituitary adenylate cyclase-activating polypeptide; PDE3, phosphodiesterase 3; PGE2, prostaglandin E2.
